Gluconeogenesis in Ignicoccus hospitalis (strain KIN4/I / DSM 18386 / JCM 14125)

Class: Carbohydrate biosynthesis

Member: Fructose-1,6-bisphosphate aldolase/phosphatase, gene fbp (Igni_0363), UniProt A8A9E4, EC 3.1.3.11, 4.1.2.13
  beta-D-fructose 1,6-bisphosphate + H2O = beta-D-fructose 6-phosphate + phosphate [RHEA:11064] PMID:20348906
  beta-D-fructose 1,6-bisphosphate = D-glyceraldehyde 3-phosphate + dihydroxyacetone phosphate [RHEA:14729] PMID:20348906
  Cofactors: Mg(2+)
  Evidence for the pathway: curator inference (PMID:20348906)
